Gramicidin
Homo sapiens, Comparative Toxicogenomics Database, MeSH D006096

Gramicidin results in decreased expression of protein modified form:
- KCNH2 (PMID 19139152)

Gramicidin results in decreased expression of protein:
- MAPT (PMID 16930453)

Interactions in context:
- Gramicidin inhibits the reaction [GSTP1 protein results in increased metabolism of 1-chloro-2,4-dinitrobenzene-glutathione conjugate] (PMID 23769903)
- Potassium inhibits the reaction [Gramicidin results in decreased expression of KCNH2 protein modified form] (PMID 19139152)
- Rubidium inhibits the reaction [Gramicidin results in decreased expression of KCNH2 protein modified form] (PMID 19139152)
- Gramicidin inhibits the reaction [SLC5A6 protein results in increased transport of Biotin] (PMID 15561972)
